Carbon fixation in photosynthetic organisms in Escherichia coli
Subsystem of Kim2021 - Development of a Genome-Scale Metabolic Model and Phenome Analysis of the Probiotic Escherichia coli Strain Nissle 1917 (BioModels BIOMD0000001062), a genome-scale metabolic model of Escherichia coli. It holds 13 reactions and 15 genes.
The model assigns no subsystems; reactions are grouped by the KEGG pathway of their KEGG reaction, so a group may be only a fragment of its pathway.

- L-Malate + NAD+ -> CO2 + NADH + Pyruvate in the cytosol. Malic enzyme (NAD) (EC 1.1.1.38, 1.1.1.39), encoded by maeA [ECOLIN_RS08525].
- 2-Oxoglutarate + L-Alanine <-> L-Glutamate + Pyruvate in the cytosol. L-alanine transaminase (EC 2.6.1.2), encoded by alaA [ECOLIN_RS13295] or alaC [ECOLIN_RS13690].
- L-Aspartate + 2-Oxoglutarate <-> L-Glutamate + Oxaloacetate in the cytosol. Aspartate transaminase (EC 2.6.1.1), encoded by aspC [ECOLIN_RS04910] or tyrB [ECOLIN_RS23420].
- ATP + Oxaloacetate -> Phosphoenolpyruvate + ADP + CO2 in the cytosol. Phosphoenolpyruvate carboxykinase (EC 4.1.1.49), encoded by pck [ECOLIN_RS19435].
- CO2 + H2O + Phosphoenolpyruvate -> H+ + Oxaloacetate + Phosphate in the cytosol. Phosphoenolpyruvate carboxylase (EC 4.1.1.31), encoded by ppc [ECOLIN_RS22835].
- L-Malate + NAD+ <-> H+ + NADH + Oxaloacetate in the cytosol. Malate dehydrogenase (EC 1.1.1.37, 1.1.1.299), encoded by mdh [ECOLIN_RS18555].
- D-Fructose 1,6-bisphosphate <-> Glyceraldehyde 3-phosphate + Dihydroxyacetone phosphate in the cytosol. Fructose-bisphosphate aldolase (EC 4.1.2.13), encoded by fbaA [ECOLIN_RS16255] or fbaB [ECOLIN_RS12305].
- Sedoheptulose 1,7-bisphosphate <-> Dihydroxyacetone phosphate + D-Erythrose 4-phosphate in the cytosol. Sedoheptulose 1,7-bisphosphate D-glyceraldehyde-3-phosphate-lyase (EC 4.1.2.13), encoded by fbaA [ECOLIN_RS16255].
- Dihydroxyacetone phosphate <-> Glyceraldehyde 3-phosphate in the cytosol. Triose-phosphate isomerase (EC 5.3.1.1), encoded by tpiA [ECOLIN_RS22575].
- Glyceraldehyde 3-phosphate + NAD+ + Phosphate <-> 3-Phospho-D-glyceroyl phosphate + H+ + NADH in the cytosol. Glyceraldehyde-3-phosphate dehydrogenase (EC 1.2.1.12, 1.2.1.59), encoded by gapA [ECOLIN_RS09920].
- 3-Phospho-D-glycerate + ATP <-> 3-Phospho-D-glyceroyl phosphate + ADP in the cytosol. Phosphoglycerate kinase (EC 2.7.2.3), encoded by pgk [ECOLIN_RS16260].
- D-Ribulose 5-phosphate <-> D-Xylulose 5-phosphate in the cytosol. Ribulose 5-phosphate 3-epimerase (EC 5.1.3.1), encoded by rpe [ECOLIN_RS19345].
- L-Malate + NADP+ -> CO2 + NADPH + Pyruvate in the cytosol. Malic enzyme (NADP) (EC 1.1.1.40), encoded by maeB [ECOLIN_RS14055].

Genes: pck, maeA, alaA, alaC, aspC, tyrB, fbaA, fbaB, pgk, rpe, mdh, ppc, gapA, maeB, tpiA